EphrinB2–EphB4 Signaling in Neurooncological Disease
EphrinB2–EphB4 Signaling in Neurooncological Disease. Andras Piffko, et al. Int J Mol Sci. 2022 Feb;23(3):1679. PMC8836162, F2

Tumor promoting and suppressing pathways identified after ephrinB2–EphB4 binding. (a) Tumor promoting pathways. EphrinB reverse signaling promotes invasiveness, epithelial–mesenchymal transition (EMT) and migration through STAT3, Src, RAC1 and MMP8 [,]. In endothelial cells, ephrinB2 reverse signaling regulates VEGFR2 internalization critical for angiogenesis []. Non phosphorylated ephrinB will block tight junction formation via PAR6 []. EphB forward signaling in tumors promotes survival via Myc and proliferation via Cyclin-D1 through multiple pathways [,,]. Migration can be enhanced through the Akt/PI3K NFkB pathway []. Other migratory pathways of EphBs include phosphorylation of RRAS and activation of RHOA [,]. (b) Tumor suppressing pathways. Endothelial ephrinB disturbs focal adhesion via GRB4 during reverse signaling [,]. Tight junctions are formed after PAR6 binding and trimerization with atypical PKC (aPKC) and CDC42 []. Constant regulatory feedback is imposed by Src []. Cytokine inhibition was found trough modulation of the CXCR4R pathway []. Forward singling in tumors involves the upregulation of the PI3K subunit p110 []. Abl activation was found to inhibit RAP1 and RAC1 [,,]. RRAS and HRAS are blocked after p120RASGAP activation []. RRAS and HRAS are also reduced by direct phosphorylation []. Internal calcium can be regulated by S100G which activates SOX17 and reduces proliferation []. Different MMPs are significantly upregulated when EphB4 is depleted []. Pathways identified in other celltypes but potentially active in endothelial and/or glioma cells are indicated with a dashed line.

Text mining of the figure suggests these Homo sapiens genes: JAK2, HRAS, SOX1, RHOA, RRAS
